pathway: Linoleic acid metabolism

ModelSEED model template for archaea, version 6. Each reaction is followed by the functional roles that bring it into a model.

O2 + Linoleate => 13(S)-HPODE (rxn02590; conditional)
Linoleate <=> (9Z,11E)-Octadecadienoic acid (rxn02591; conditional)
O2 + Linoleate => (9Z,12Z)-(11S)-11-Hydroperoxyoctadeca-9,12-dienoate (rxn03984; conditional)
NADPH + O2 + H+ + Linoleate => H2O + NADP + 9(10)-EpOME (rxn04861; conditional)
H2O + 9(10)-EpOME <=> 9,10-DHOA (rxn04925; conditional)
NADPH + O2 + H+ + Linoleate => H2O + NADP + 12(13)-EpOME (rxn04862; conditional)
H2O + 12(13)-EpOME <=> 12,13-DHOA (rxn04924; conditional)
O2 + Linoleate => 9(S)-HPOD (rxn04863; conditional)
NAD + 13(S)-HODE <=> NADH + H+ + 13-KODE (rxn04864; gapfilling)
O2 + Linoleate => 8(R)-HPODE (rxn04867; conditional)
8(R)-HPODE <=> (7S,8S)-DiHODE (rxn04868; conditional)